Curated chemical-gene interactions, Comparative Toxicogenomics Database
Organism: Oryctolagus cuniculus

The compound results in decreased activity of protein:
- CXCR2 (PMID 12444152)

Interactions in context:
- the compound inhibits the reaction [CXCL8 protein binds to and results in increased activity of CXCR2 protein] (PMID 12444152)
- the compound inhibits the reaction [Lipopolysaccharides results in increased expression of CXCL8 protein] (PMID 12444152)
- the compound inhibits the reaction [Lipopolysaccharides results in increased expression of TNF protein] (PMID 12444152)

Compound: N-(3-(aminosulfonyl)-4-chloro-2-hydroxyphenyl)-N'-(2,3-dichlorophenyl)urea (MeSH C469668)
